MNXR110518: R06766

Reaction: 3-Amino-4,7-dihydroxy-8-chlorocoumarin = 3-amino-4,7-dihydroxycoumarin
Not balanced or not checked.
Compounds:
- 3-Amino-4,7-dihydroxy-8-chlorocoumarin (MNXM5512; chebi:31105), C9H6ClNO4, charge 0, SMILES NC1=C(O)C2=CC=C(O)C(Cl)=C2OC1=O
- 3-amino-4,7-dihydroxycoumarin (MNXM6084; chebi:74156), C9H6NO4, charge -1, SMILES NC1=C(O)C2=CC=C([O-])C=C2OC1=O

The same reaction in each source database:
- KEGG R06766: 3-Amino-4,7-dihydroxycoumarin <=> 3-Amino-4,7-dihydroxy-8-chlorocoumarin
- ModelSEED rxn07165 (R06766): 3-Amino-4,7-dihydroxycoumarin = 3-Amino-4,7-dihydroxy-8-chlorocoumarin
